MNXR99235: reaction in the MetaNetX namespace

Reaction: 2 formaldehyde (MNXM1364673) + 2 Ferrocytochrome (MNXM5750) + O2 (MNXM735438) = 2 formate (MNXM39) + 2 cytochrome (MNXM48333)
Not balanced or not checked.
Compounds:
- formaldehyde (MNXM1364673; chebi:16842), CH2O, charge 0, SMILES [H]C([H])=O
- Ferrocytochrome (MNXM5750; hmdb:HMDB0012947), C33H32FeN4O4, charge 2, SMILES C=CC1=C2C=C3C(C)=C(C)C4=[N+]3[Fe]35N6C(=C4)C(C)=C(CCC(=O)O)C6=CC4=[N+]3C(=CC(=C1C)N25)C(C)=C4CCC(=O)O
- O2 (MNXM735438; chebi:15379), O2, charge 0, SMILES O=O
- formate (MNXM39; chebi:15740), CHO2, charge -1, SMILES [H]C(=O)[O-]
- cytochrome (MNXM48333; chebi:4056)

The same reaction in each source database:
- BiGG FALDDH: 2 Formate + 4 H+ + 2 Cytochrome c = 2 Formaldehyde + O2 O2 + 2 Ferrocytochrome c C42H53FeN8O6S2
